A human signalling or metabolic network element (an asterisk marks a variant)

## Definition
UBCH7/8 == PRKN -| SYPH1

## Steps
1. UBCH7/8 (UBE2L3, UBE2L6) forms a complex with PRKN.
2. PRKN inhibits SYPH1 (SNCAIP).

## Genes
* UBE2L3; ubiquitin conjugating enzyme E2 L3 (GeneID 7332)
* UBE2L6; ubiquitin conjugating enzyme E2 L6 (GeneID 9246)
* PRKN; parkin RBR E3 ubiquitin protein ligase (GeneID 5071)
* SNCAIP; synuclein alpha interacting protein (GeneID 9627)

Name of this network: Parkin-mediated ubiquitination
KEGG network element N01025, Homo sapiens
Type: Reference

## Network maps
* Parkinson disease (nt06463)
* Pathways of neurodegeneration (nt06466)

## Pathways
* Ubiquitin mediated proteolysis (hsa04120)

## References
* Hattori N and Mizuno Y. Twenty years since the discovery of the parkin gene. J Neural Transm (Vienna) 124:1037-1054 (2017) doi:10.1007/s00702-017-1742-7
* Dev KK et al. Part I: parkin-associated proteins and Parkinson's disease. Neuropharmacology 45:1-13 (2003) doi:10.1016/s0028-3908(02)00337-4
